Tryptone (cpd30651) in ModelSEED biochemistry

Formed in:
- Tryptone [inside] <=> Tryptone [outside] (rxn39149)